iECBD_1354: Transport Inner Membrane
Organism: Escherichia coli 'BL21-Gold(DE3)pLysS AG'
6 reactions and 3 genes.

1. L-fucose transport via proton symport (periplasm)
   L-Fucose [periplasm] + H+ [periplasm] <=> L-Fucose [cytosol] + H+ [cytosol]
   Genes: fucP

2. L cystine uptake via ABC system periplasm, EC 3.6.3.21
   ATP [cytosol] + L Cystine [periplasm] + H2O [cytosol] => ADP [cytosol] + L Cystine [cytosol] + H+ [cytosol] + Phosphate [cytosol]

3. Tartrate facilitated transport periplasm
   L-tartrate [periplasm] <=> L-tartrate [cytosol]

4. 4 hydroxyphenylacetate transport in via proton symport periplasm
   4-Hydroxyphenylacetate [periplasm] + H+ [periplasm] => 4-Hydroxyphenylacetate [cytosol] + H+ [cytosol]
   Genes: ECBD_3672

5. Aminoimidazole riboside facilitated transport periplasm
   Aminoimidazole-riboside [periplasm] <=> Aminoimidazole-riboside [cytosol]

6. Oxaloacetate transport via proton symport 2 H  periplasm
   2 H+ [periplasm] + Oxaloacetate [periplasm] => 2 H+ [cytosol] + Oxaloacetate [cytosol]
   Genes: ECBD_0211